TMEM129 (Homo sapiens): relations recorded in Comparative Toxicogenomics Database
Pathway Commons computed the links between genes from records about chemicals. Many just mean that two genes share a chemical or a treatment in the cited papers.

TMEM129 has its expression controlled by TGFB1 [PMID 30165855].
TMEM129 is affected by 17beta-estradiol [PMID 30165855]; N(alpha)-methyl-L-tryptophan [PMID 31054353]; acrylamide [PMID 32763439]; benzo[a]pyrene [PMID 27901495]; cisplatin [PMID 27392435]; copper(II) sulfate [PMID 19549813]; cyclosporin A [PMID 25562108]; gallic acid [PMID 34408198]; hydrogen peroxide [PMID 20044591]; methylarsonous acid [PMID 23487506]; methylmercury chloride [PMID 28001369]; phenobarbital [PMID 19159669]; valproic acid [PMID 29154799].